# DNM2
Organism: Homo sapiens
Identifier: P50570
Protein name: Dynamin-2

Regulation collected from pathway and interaction resources:
1. SNX9 (Sorting nexin-9) activates DNM2 [BioGRID, DOMINO, HINT, HPRD, IntAct, SIGNOR, SPIKE; PMID 18388313, 15703209, 33961781, 35271311, 15299020, 27107012]
2. SRC (Proto-oncogene tyrosine-protein kinase Src) activates (majority of sources) or inhibits DNM2 [Adhesome, BioGRID, DOMINO, HPRD, Lit-BM-17, PhosphoPoint, PhosphoSite, REACH, SIGNOR, SPIKE, Sparser; PMID 15834155, 21411625, 33113375, 25372749, 32457704]
3. ABL1 (Tyrosine-protein kinase ABL1) activates DNM2 [Adhesome, DOMINO, SPIKE; PMID 17474147, 19833721, 20841568]
4. CDK1 (Cyclin-dependent kinase 1) acts on DNM2 [HPRD, PhosphoPoint, PhosphoSite, REACH, RLIMS-P, iPTMnet, phosphoELM; PMID 7590285, 21195118, 27725702]
5. CDK2 (Cyclin-dependent kinase 2) acts on DNM2 [HPRD, PhosphoSite, REACH, iPTMnet, phosphoELM; PMID 20889493, 21195118, 27725702]
6. HCK (Tyrosine-protein kinase HCK) acts on DNM2 [HPRD, PhosphoPoint, SPIKE; PMID 12029088, 17145710]
7. PTK2 (Focal adhesion kinase 1) acts on DNM2 [Adhesome, HPRD, PhosphoPoint, Wang; PMID 15895076, 7597091]
8. KDR (Vascular endothelial growth factor receptor 2) acts on DNM2 [HPRD, PhosphoPoint; PMID 16049137]
9. PLD1 (Phospholipase D1) inhibits DNM2 [Adhesome, Wang; PMID 16622417]
10. PPP3CA (Protein phosphatase 3 catalytic subunit alpha) acts on DNM2 [DEPOD, SIGNOR; PMID 20496096]
11. PPP3CB (Serine/threonine-protein phosphatase 2B catalytic subunit beta isoform) acts on DNM2 [DEPOD, SIGNOR; PMID 20496096]
12. PPP3CC (Serine/threonine-protein phosphatase 2B catalytic subunit gamma isoform) acts on DNM2 [DEPOD, SIGNOR; PMID 20496096]
13. PPP3R1 (Calcineurin subunit B type 1) acts on DNM2 [SIGNOR; PMID 20496096]
14. PSTPIP1 (Proline-serine-threonine phosphatase-interacting protein 1) inhibits DNM2 [SIGNOR; PMID 18480402]
15. Signalling regulators without a cited paper, each activates DNM2: CSNK1E, NME1 [Wang]
16. Signalling regulators without a cited paper, each acts on DNM2: LCK [PhosphoPoint]
17. FOXP3 (Forkhead box protein P3) regulates transcription of DNM2 [HTRIdb; PMID 20554955]
18. Phosphorylation at Tyr231 by SRC [REACH, SIGNOR, Sparser; PMID 25372749, 32457704]
19. Phosphorylation at Tyr597 by SRC [PhosphoSite, REACH, SIGNOR; PMID 32457704, 33113375]
20. Dephosphorylation at Ser764 by PPP3CC [SIGNOR; PMID 20496096]; PPP3CA [SIGNOR; PMID 20496096]; PPP3R1 [SIGNOR; PMID 20496096]; PPP3CB [SIGNOR; PMID 20496096]
21. Phosphorylation at Ser764 by CDK1 [HPRD, PhosphoSite, REACH, RLIMS-P, phosphoELM; PMID 21195118, 27725702]; PPP3CC [SIGNOR; PMID 20496096]; PPP3CA [SIGNOR; PMID 20496096]; PPP3R1 [SIGNOR; PMID 20496096]; PPP3CB [SIGNOR; PMID 20496096]; CDK2 [HPRD, PhosphoSite, REACH, phosphoELM; PMID 27725702]
22. Phosphorylation at Thr766 by CDK1 [HPRD, PhosphoSite, phosphoELM]
23. Binding partners, no direction known: AMPH [DOMINO, HINT, HPRD, IntAct, LMPID, Lit-BM-17, SPIKE; PMID 15834155, 16696976, 10542231, 17676042]; APP [HINT, InnateDB; PMID 21244100, 21832049]; BIN1 [ELM, HPRD, LMPID; PMID 15483625]; CAV1 [Adhesome, Wang; PMID 15811383]; CBL [Adhesome, Wang; PMID 15872089]; CRK [Adhesome, DOMINO, SPIKE; PMID 17474147]; CSF2RB [NetPath, Wang; PMID 16556602]; CTTN [Adhesome, DOMINO, HPRD, IntAct, Lit-BM-17, Wang; PMID 11018064, 12419186, 16474900, 16636290]; DBNL [NetPath, SPIKE; PMID 18453588]; DDX39B [HPRD, SPIKE; PMID 16169070]; DNM1 [HINT, IntAct; PMID 33961781, 35271311, 21900206]; EIF3L [HPRD, SPIKE; PMID 16169070]; FNBP1 [HINT, SPIKE; PMID 15252009, 16418535, 17145710]; GRB2 [Adhesome, DOMINO, HINT, HPRD, IntAct, LMPID, Lit-BM-17, SPIKE, Wang; PMID 15834155, 16696976, 19380743, 8039498, 11746524, 21706016, 33961781, 21988832, 27107012, 7597091]; IL5RA [NetPath, SPIKE, Wang; PMID 16556602]; ITSN1 [DOMINO, HINT, HPRD, IntAct, LMPID, Lit-BM-17, SPIKE; PMID 15834155, 16696976, 21900206]; JAK2 [NetPath, SPIKE, Wang; PMID 16556602]; LYN [NetPath, SPIKE, Wang; PMID 16556602]; MPHOSPH6 [HPRD, SPIKE; PMID 15231747, 17145710]; NCK2 [Adhesome, Wang; PMID 10206341]; PALS2 [HPRD, SPIKE; PMID 15231747]; PFN1 [Adhesome, HPRD, Wang; PMID 12419186, 16319076]; PLCG1 [Adhesome, Wang; PMID 11018064, 8013457]; PPIB [HPRD, SPIKE; PMID 16169070, 16713569]; SDC4 [Adhesome, Wang; PMID 15694365]; SH3GL2 [DOMINO, HINT, IntAct, LMPID, Lit-BM-17, SPIKE; PMID 15834155, 16696976, 17257598]; SNX33 [HINT, IntAct; PMID 18353773, 33961781]; SORBS1 [Adhesome, SPIKE; PMID 19116150]; SORBS2 [Adhesome, Wang; PMID 15659545]; WIPI2 [SPIKE; PMID 20562859]
24. Binding partners, no direction known: ZFAND6 [HPRD, SPIKE; PMID 16169070]

Intercellular roles and location: intracellular
NetPath pathways: B cell receptor (BCR); Interleukin-5 (IL-5); Prolactin; T Cell Receptor (TCR)